AMP biosynthesis via salvage pathway in Polynucleobacter necessarius subsp. necessarius (strain STIR1)

Class: Purine metabolism

Sub-pathway: AMP from ADP
Step 1 of 1: Adenylate kinase, gene adk (Pnec_0309), UniProt B1XTC5, EC 2.7.4.3
  AMP + ATP = 2 ADP [RHEA:12973]
  Location: Cytoplasm
  Evidence for the pathway: by sequence model

Sub-pathway: AMP from adenine
Step 1 of 1: Adenine phosphoribosyltransferase, gene apt (Pnec_0968), UniProt B1XUX7, EC 2.4.2.7
  AMP + diphosphate = 5-phospho-alpha-D-ribose 1-diphosphate + adenine [RHEA:16609]
  Location: Cytoplasm
  Function: Catalyzes a salvage reaction resulting in the formation of AMP, that is energically less costly than de novo synthesis.
  Evidence for the pathway: by sequence model
